ARHGEF12: pathway-derived functional interactions
Reactome functional interaction network. Organism: Homo sapiens.

- ARHGEF12 acts on [activation, catalysis] RHOA.
- ARHGEF12 acts on [catalysis] RAC1, RHOB, RHOC.
- ARHGEF12 is functionally linked, without direction, to [same complex, shared input] ERBB2, GNA12, GNA13, PLXNB1, RND1, SEMA4D.